Pathway: glycerophospholipid metabolism
Organism: Pseudomonas putida (strain GB-1)

Class: Membrane lipid metabolism

Member: Glycerol-3-phosphate dehydrogenase [NAD(P)+], gene gpsA (PputGB1_3741), UniProt B0KNV2, EC 1.1.1.94
  dihydroxyacetone phosphate + NADH + H(+) => sn-glycerol 3-phosphate + NAD(+) [RHEA:11092]
  dihydroxyacetone phosphate + NADPH + H(+) => sn-glycerol 3-phosphate + NADP(+) [RHEA:11096]
  Location: Cytoplasm
  Evidence for the pathway: by sequence model
